Possible Homo sapiens genes, matched automatically to the figure's text: EIF3C, AXL, FZD10, METTL3, FTO, PDE1C, ATG5, TROAP, METTL14, ALKBH5, NANOG, JAK2, HOXA10, YTHDF2, YTHDF1, IGF2BP1, BMF, TRIM29, SRF, UBA6
Possible Mus musculus genes, matched automatically to the figure's text: Eif3c, Axl, Csf1, Fzd10, Mettl3, Fto, Pde1c, Atg5, Troap, Mettl14, Alkbh5, Nanog, Jak2, Hoxa10, Ythdf2, Ythdf1, Igf2bp1, Bmf, Trim29, Srf, Uba6

Caption: In OC, m6A regulatory proteins contribute to tumorigenesis and metastasis by interacting with various RNAs. METTL3 and METTL14 stimulate the progression of OC by promoting the expression levels of FZD10, CSF-1, EIF3C, AXL, RHPN-AS1, miR-125-5p, and TROAP. HOXA10 forms a loop with ALKBH5 and jointly activates the JAK2/STAT3 signaling pathway by mediating JAK2 m6A methylation and promoting the OC resistance to cisplatin. The activated NF-κB up-regulates ALKBH5 expression and increases m6A level and NANOG expression, contributing to ovarian carcinogenesis. FTO and ALKBH5 stimulate/inhibit the progression of OC by affecting the expression levels of ATG5, ATG7, PDE1C, PDE4B, and FZD10.YTHDF1, YTHDF2 and IGF2BP1 stimulate/inhibit the progression of OC by affecting the expression of BMF, TRIM29, EIF3C, SRF, and UBA6. In addition, FBW7 and miR-145 inhibit the expression of YTHDF, leading to OC suppression
Paper: Roles of N6-methyladenosine (m6A) modifications in gynecologic cancers: mechanisms and therapeutic targeting. Jiahua Chen, et al. Exp Hematol Oncol. 2022;11:98. PMC9652818, F1
Pathway figure: N6-methyladenosine (m6A) modifications in gynecologic cancers: mechanisms and therapeutic targeting
